Pathway: FAD biosynthesis
Organism: Xenopus laevis (African clawed frog)

Class: Cofactor biosynthesis

Sub-pathway: FAD from FMN
Step 1 of 1: Bifunctional FAD diphosphatase/FAD synthase, gene flad1, UniProt Q6ING7, EC 3.6.1.18, 3.6.1.22, 2.7.7.2
  FMN + ATP + H(+) => FAD + diphosphate [RHEA:17237]
  FAD + H2O => FMN + AMP + 2 H(+) [RHEA:13889]
  NADH + H2O => reduced beta-nicotinamide D-ribonucleotide + AMP + 2 H(+) [RHEA:48868]
  Cofactors: Mg(2+), Co(2+), K(+)
  Location: Cytoplasm, cytosol. Mitochondrion matrix. Nucleus
